MIR922 (Homo sapiens): relations recorded in Comparative Toxicogenomics Database

MIR922 is affected by bisphenol A [PMID 31601247]; fulvestrant [PMID 31601247].